Kinetic measurements of one enzymatic reaction
Homo sapiens: phenylethanolamine N-methyltransferase (EC 2.1.1.28), PNMT (P11086). Source: Mode of binding of methyl acceptor substrates to the adrenaline-synthesizing enzyme phenylethanolamine N-methyltransferase: implications for catalysis (PMID 16363801).
  - forward direction; rate law Sequential; recombinant; 30 °C; kcat 0.04333 ± 0.001667 s^-1, Km(S-Adenosyl-L-methionine) 3.4e-06 ± 2e-07 M, Km(Phenylethanolamine) 9.9e-05 ± 6e-06 M, kcat/Km(Phenylethanolamine) 433.3 M^-1 s^-1
  - forward direction
  - forward direction; inhibited by trans-(1S,2S)-2-Amino-1-tetralol; rate law Inhibition; recombinant; 30 °C; concentration(S-Adenosyl-L-methionine) 5e-06 M, Ki(trans-(1S,2S)-2-Amino-1-tetralol) 2.1e-06 ± 3e-08 M, Km(Phenylethanolamine) 9.9e-05 ± 6e-06 M

Reaction: S-Adenosyl-L-methionine + Phenylethanolamine <-> S-Adenosyl-L-homocysteine + N-Methylphenylethanolamine (SABIO-RK)